Organism: Saccharomyces cerevisiae (strain ATCC 204508 / S288c) (Baker's yeast)

Sub-pathway: nicotinate from nicotinamide
Step 1 of 1: Nicotinamidase, gene PNC1 (YGL037C), UniProt P53184, EC 3.5.1.19
  nicotinamide + H2O = nicotinate + NH4(+) [RHEA:14545] PMID:17382284
  Regulation: Inhibited by N-ethylmaleimide, HgCl(2) and PCMB. Competitively inhibited by NAD, NMN and 3-acetylpyridine.
  Location: Cytoplasm. Nucleus. Peroxisome

Pathway: nicotinate biosynthesis (cofactor biosynthesis) in Saccharomyces cerevisiae (strain ATCC 204508 / S288c) (Baker's yeast).
